Ap2b1 (MGI:MGI:1919020)
Organism: Mus musculus
Type: Gene Ontology causal activity model

Annotated activities:
- Ap2b1 has clathrin binding [sequence orthology: GO_REF:0000008]
- Ap2b1 acts causally upstream of or within ventricular septum development [mutant phenotype: PMID 25807483]
- Ap2b1 acts causally upstream of or within coronary vasculature development [mutant phenotype: PMID 25807483]
- Ap2b1 acts causally upstream of or within cardiac septum development [mutant phenotype: PMID 25807483]
- Ap2b1 acts causally upstream of or within heart development [mutant phenotype: PMID 25807483]
- Ap2b1 acts causally upstream of or within aorta development [mutant phenotype: PMID 25807483]
- Ap2b1 acts causally upstream of or within kidney development [mutant phenotype: PMID 27002738]
Other statements:
- Ap2b1 (part of clathrin adaptor complex) [sequence orthology: GO_REF:0000008]